Pathway figure: 4-Hydroxybenzoate degradation pathway in A
Paper: Function and regulation of pob genes for 4-hydroxybenzoate catabolism in Agrobacterium tumefaciens. Nan Xu, et al. Appl Environ Microbiol. 2025 Jul;91(7). PMC12285266, F1

Caption: 4-Hydroxybenzoate degradation pathway in A. tumefaciens. (A) Proposed 4HBA metabolic pathway. (B) Genetic map of pca and pob genes in A. tumefaciens. pcaB(atu4538), pcaG(atu4539), pcaH(atu4540), pcaC(atu4541), pcaD(atu4542), pcaQ(atu4543), pobA(atu4544), pobR(atu4545), pcaR(atu4546), pcaI(atu4547), pcaJ(atu4548), and pcaF(atu4549)
